# nicotinate riboside kinase
EC 2.7.1.173
Class: Transferases > Transferring phosphorus-containing groups > Phosphotransferases with an alcohol group as acceptor
Systematic name: ATP:beta-D-ribosylnicotinate 5-phosphotransferase
Also called: ribosylnicotinic acid kinase; nicotinic acid riboside kinase; NRK1 (ambiguous)

Reaction:
  ATP + beta-D-ribosylnicotinate = ADP + nicotinate beta-D-ribonucleotide

Reactions in KEGG:
  Nicotinate D-ribonucleotide + ADP <=> Nicotinate D-ribonucleoside + ATP (R03347)

Substrates:
  ATP; beta-D-ribosylnicotinate

Products:
  ADP; nicotinate beta-D-ribonucleotide

Pathways:
  Nicotinate and nicotinamide metabolism (map00760)
  Metabolic pathways (map01100)

Comment:
  The enzyme from yeast and human also has the activity of EC 2.7.1.22 (ribosylnicotinamide kinase).

Orthologs:
  nicotinamide/nicotinate riboside kinase (NRK1_2, K10524): human NMRK2, NMRK1; budding yeast NRK1

History:
  EC 2.7.1.173 created 2012

References:
  Tempel W et al. Nicotinamide riboside kinase structures reveal new pathways to NAD+. PLoS Biol 5:e263 (2007) PMID:17914902
